Reaction: a long-chain fatty acyl-CoA (MNXM146118) + 2 NADPH (MNXM738702) = 2 NADP(+) (MNXM5) + CoA (MNXM727276) + Long-chain alcohol (MNXM731261)
Not balanced or not checked.
Compounds:
- a long-chain fatty acyl-CoA (MNXM146118; chebi:83139), C22H31N7O17P3S*, charge -4, SMILES [*]C(=O)SCCNC(=O)CCNC(=O)[C@H](O)C(C)(C)COP(=O)([O-])OP(=O)([O-])OC[C@H]1O[C@@H](N2C=NC3=C2N=CN=C3N)[C@H](O)[C@@H]1OP(=O)([O-])[O-]
- NADPH (MNXM738702; chebi:57783), C21H26N7O17P3, charge -4, SMILES NC(=O)C1=CN([C@@H]2O[C@H](COP(=O)([O-])OP(=O)([O-])OC[C@H]3O[C@@H](N4C=NC5=C4N=CN=C5N)[C@H](OP(=O)([O-])[O-])[C@@H]3O)[C@@H](O)[C@H]2O)C=CC1
- NADP(+) (MNXM5; chebi:58349), C21H25N7O17P3, charge -3, SMILES NC(=O)C1=CC=C[N+]([C@@H]2O[C@H](COP(=O)([O-])OP(=O)([O-])OC[C@H]3O[C@@H](N4C=NC5=C4N=CN=C5N)[C@H](OP(=O)([O-])[O-])[C@@H]3O)[C@@H](O)[C@H]2O)=C1
- CoA (MNXM727276; chebi:57287), C21H32N7O16P3S, charge -4, SMILES CC(C)(COP(=O)([O-])OP(=O)([O-])OC[C@H]1O[C@@H](N2C=NC3=C2N=CN=C3N)[C@H](O)[C@@H]1OP(=O)([O-])[O-])[C@@H](O)C(=O)NCCC(=O)NCCS
- Long-chain alcohol (MNXM731261; keggC:C00339), CH3O*, charge 0, SMILES [*]CO

The same reaction in each source database:
- KEGG: Long-chain acyl-CoA + 2 NADPH + 2 H+ <=> Long-chain alcohol + 2 NADP+ + CoA

Names: long-chain acyl-CoA:NADPH reductase; alcohol-forming fatty acyl-CoA reductase (NADPH)
EC numbers: 1.2.1.84 (alcohol-forming fatty acyl-CoA reductase (NADPH))
Source identifiers: KEGG R10104
MetaNetX MNXR113479
